MNXR206430: reaction in the MetaNetX namespace

Reaction: 2 H(+) (MNXM1) + 2 NADPH (MNXM738702) + prontosil (MNXM78168) = benzene-1,2,4-triamine (MNXM43499) + 2 NADP(+) (MNXM5) + sulfanilamide (MNXM725453)
Mass and charge balanced.

The same reaction in each source database:
- VMH PRONT_AR_NADP: 2 Nicotinamide adenine dinucleotide phosphate - reduced + 2 h + Prontosil => 2 Nicotinamide adenine dinucleotide phosphate + Sulfanilamide + 1,2,4-Triaminobenzene
